N(7)-methylguanine-tRNA biosynthesis in Escherichia coli O157:H7

Class: tRNA modification

Member: tRNA (guanine-N(7)-)-methyltransferase, gene trmB (Z4305), UniProt P0A8I6, EC 2.1.1.33
  guanosine(46) in tRNA + S-adenosyl-L-methionine = N(7)-methylguanosine(46) in tRNA + S-adenosyl-L-homocysteine [RHEA:42708]
  Evidence for the pathway: by sequence model
